BMT2 (SGD:S000000345)
Organism: Saccharomyces cerevisiae S288C
Type: Gene Ontology causal activity model

Annotated activities:
- BMT2 has S-adenosylmethionine-dependent methyltransferase activity [match to sequence model: PMID 19351663]
- BMT2 has rRNA (adenine) methyltransferase activity; part of ribosomal large subunit biogenesis [direct assay, mutant phenotype: PMID 23558746, PMID 35139378]
Other statements:
- BMT2 (located in nucleolus) [direct assay: PMID 23558746]